Curated chemical-gene interactions, Comparative Toxicogenomics Database
Organism: Homo sapiens

Interactions in context:
- ABCC1 results in decreased susceptibility to the compound analog (PMID 21918036)
- ABCC1 results in increased transport of the compound analog (PMID 21918036)
- Buthionine Sulfoximine inhibits the reaction [ABCC1 results in decreased susceptibility to the compound analog] (PMID 21918036)
- estradiol-17 beta-glucuronide inhibits the reaction [Glutathione promotes the reaction [ABCC1 results in increased transport of the compound analog]] (PMID 21918036)
- Glutathione Disulfide inhibits the reaction [Glutathione promotes the reaction [ABCC1 results in increased transport of the compound analog]] (PMID 21918036)
- Glutathione promotes the reaction [ABCC1 results in increased transport of the compound analog] (PMID 21918036)
- Vincristine inhibits the reaction [Glutathione promotes the reaction [ABCC1 results in increased transport of the compound analog]] (PMID 21918036)
- [sodium arsenite co-treated with dimethylarsine analog co-treated with the compound analog] affects the expression of DDB2 mRNA (PMID 25873331)
- [sodium arsenite co-treated with dimethylarsine analog co-treated with the compound analog] affects the expression of FKBP5 mRNA (PMID 25873331)
- [sodium arsenite co-treated with dimethylarsine analog co-treated with the compound analog] results in increased expression of HMOX1 mRNA (PMID 25873331)
- [sodium arsenite co-treated with dimethylarsine analog co-treated with the compound analog] results in increased expression of HMOX1 protein (PMID 25873331)
- [sodium arsenite co-treated with dimethylarsine analog co-treated with the compound analog] affects the expression of LGALS8 mRNA (PMID 25873331)
- [sodium arsenite co-treated with dimethylarsine analog co-treated with the compound analog] affects the expression of MT1E mRNA (PMID 25873331)
- [sodium arsenite co-treated with dimethylarsine analog co-treated with the compound analog] affects the expression of THBD mRNA (PMID 25873331)
- [sodium arsenite co-treated with dimethylarsine analog co-treated with the compound analog] affects the expression of TXN mRNA (PMID 25873331)
- [sodium arsenite co-treated with dimethylarsine analog co-treated with the compound analog] affects the expression of TXNRD1 mRNA (PMID 25873331)

Compound: methylarsine (MeSH C543395)
